S-adenosyl-L-methionine biosynthesis in Syntrophobacter fumaroxidans (strain DSM 10017 / MPOB)

Class: Amino-acid biosynthesis

Sub-pathway: S-adenosyl-L-methionine from L-methionine
Step 1 of 1: S-adenosylmethionine synthase, gene metK (Sfum_0367), UniProt A0LF65, EC 2.5.1.6
  L-methionine + ATP + H2O = S-adenosyl-L-methionine + phosphate + diphosphate [RHEA:21080]
  Cofactors: Mg(2+), K(+)
  Location: Cytoplasm
  Function: Catalyzes the formation of S-adenosylmethionine (AdoMet) from methionine and ATP. The overall synthetic reaction is composed of two sequential steps, AdoMet formation and the subsequent tripolyphosphate hydrolysis which occurs prior to release of AdoMet from the enzyme.
  Evidence for the pathway: by sequence model
